Intratumour microbiome of pancreatic cancer
Intratumour microbiome of pancreatic cancer. Shi-Wei Guan, et al. World J Gastrointest Oncol. 2023 May 15;15(5):713-730. PMC10237023, F2

The intratumour microbiome-immune-pancreatic cancer axis. The intratumour fungi can activate the complement 3 (C3) complement cascade through the "lectin activation pathway". And C3a, as a fragment after C3 complement cascade reaction, promotes pancreatic ductal adenocarcinoma (PDAC) cells proliferation by binding to C3a receptors on the surface of cancer cells. Moreover, the intratumour fungi (Malassezia globosa or Alternaria alternata) and their cell-free extracts facilitate interleukin (IL)-33 secretion through activation of the dectin-1 receptor-mediated Src-Syk-CARD9 pathway. And IL-33 secretion promotes T helper 2 cell, group 2 innate lymphoid cells and Tregs enrichment in tumour microenvironment (TME), thus promoting PDAC progression. The intratumour bacteria promotes the secretion of neutrophil chemokines in the TME of PDAC thereby promoting tumour-associated neutrophils 2 (TAN2) enrichment in the TME. A portion of the effect of TAN2 may be through neutrophil extracellular traps. The PDAC intratumour bacteria also reduces the TAM1 polarization and decreased the antigen-presenting ability of TAM1 though through activation of toll-like receptors (TLR)2 and TLR4 on the surface of cells. TAM1 inhibition is accompanied by an increase in TAM to TAM2 conversion. It also promotes the secretion of IL-1β through TLR4 on the surface of PDAC cells. And IL-1β secretion promotes TAM2 activation through an indirect pathway that activates pancreatic stellate cells. Finally, the high diversity of intratumour microbiome promotes the activation of CD8+ T cells, which inhibits PDAC. C3: Complement 3; PDAC: Pancreatic ductal adenocarcinoma; Th2: T helper 2 cell; ILC2: Group 2 innate lymphoid cells; TME: Tumour microenvironment; TAN2: Tumour-associated neutrophils 2; NETs: Neutrophil extracellular traps; TAM: Tumour-associated macrophages; TLR: Toll-like receptors; PSCs: Pancreatic stellate cells.

Automatic matches of the figure's words to Homo sapiens gene names (unchecked): CXCL1, CXCL2, CXCR2, SYK, CARD9, IL33, TLR4, TLR2, CASP1, NLRP3, PSC, CD81
